Kineomicin A, Kineomicin B, Kineomicin C biosynthetic gene cluster from Actinokineospora auranticolor YU 961-1 (=DSM 44650) (MIBiG BGC0003372)

Organism: Actinokineospora auranticolor YU 961-1 (=DSM 44650) (NCBI taxon 155976)
Biosynthetic class: NRPS, Type I (thioesterases CLV40_10451 (Type I); release by hydrolysis)
Locus: PTIX01000004, positions 21795-112232. Evidence linking the locus to the compound: Correlation of genomic and metabolomic data [PMID 40319198]; Gene expression correlated with compound production [PMID 40319198]
Annotation: completeness unknown, quality questionable.

Compounds
- Kineomicin A: C80H92ClN9O30, 1693.5639 Da; SMILES O=C([C@@H](C1=CC(OC2=CC=C3C=C2)=C(O[C@@H]4O[C@H](CO)[C@@H](O)[C@H](O)[C@H]4O[C@H]5C[C@@H](N)[C@@H](O)[C@H](C)O5)C(OC6=CC=C([C@@]([H])(O[C@H]7C[C@@H](N)[C@@H](O)[C@H](C)O7)[C@]8([H])NC9=O)C=C6Cl)=C1)NC([C@H](C(C)C)NC([C@@H]([C@@H]3O)NC([C@@](N)([H])C%10=CC=C(O)C=C%10)=O)=O)=O)NC9([H])C%11=CC=C(O)C(C%12=C(O[C@@H]%13[C@@H](O)[C@@H](O)[C@H](O)[C@@H](CO)O%13)C=C(O)C=C%12[C@@]([H])(OC#C)NC8=O)=C%11; bioactivity: Antibiotic (antibacterial); structure evidence: MS/MS [PMID 40319198]
- Kineomicin B: C81H94ClN9O30, 1707.5795 Da; SMILES O=C([C@@H](C1=CC(OC2=CC=C3C=C2)=C(O[C@@H]4O[C@H](CO)[C@@H](O)[C@H](O)[C@H]4O[C@H]5C[C@@H](N)[C@@H](O)[C@H](C)O5)C(OC6=CC=C([C@@]([H])(O[C@H]7C[C@@H](N)[C@@H](O)[C@H](C)O7)[C@]8([H])NC9=O)C=C6Cl)=C1)NC([C@H]([C@H](CC)C)NC([C@@H]([C@@H]3O)NC([C@@](N)([H])C%10=CC=C(O)C=C%10)=O)=O)=O)NC9([H])C%11=CC=C(O)C(C%12=C(O[C@@H]%13[C@@H](O)[C@@H](O)[C@H](O)[C@@H](CO)O%13)C=C(O)C=C%12[C@@]([H])(OC#C)NC8=O)=C%11; bioactivity: Antibiotic (antibacterial); structure evidence: NMR [PMID 40319198]
- Kineomicin C: C81H93ClN8O32, 1724.5584 Da; SMILES O=C([C@@H](C1=CC(OC2=CC=C3C=C2)=C(O[C@@H]4O[C@H](CO)[C@@H](O)[C@H](O)[C@H]4O[C@H]5[C@H](O)[C@H](O)[C@@H](O)[C@H](C)O5)C(OC6=CC=C([C@@]([H])(O[C@H]7C[C@@H](N)[C@@H](O)[C@H](C)O7)[C@]8([H])NC9=O)C=C6Cl)=C1)NC([C@H]([C@H](CC)C)NC([C@@H]([C@@H]3O)NC([C@@](N)([H])C%10=CC=C(O)C=C%10)=O)=O)=O)NC9([H])C%11=CC=C(O)C(C%12=C(O[C@@H]%13[C@@H](O)[C@@H](O)[C@H](O)[C@@H](CO)O%13)C=C(O)C=C%12[C@@]([H])(OC#C)NC8=O)=C%11; bioactivity: Antibiotic (antibacterial); structure evidence: MS/MS [doi:10.1038/s42004-025-01534-x]

References: PMID 40319198, doi:10.1038/s42004-025-01534-x